Organism: Homo sapiens
Source: UniProt tissue, tissue

Members (15):
1. KRTAP10-1, KRTAP10-10, KRTAP10-11, KRTAP10-12, KRTAP10-2, KRTAP10-3, KRTAP10-5, KRTAP10-6, KRTAP10-7, KRTAP10-8, KRTAP10-9, KRTAP12-1, KRTAP12-2, KRTAP12-3, KRTAP12-4

Category: A narrow region of the hair fiber cuticle